YPT32 (SGD:S000003178)
Organism: Saccharomyces cerevisiae S288C
Type: Gene Ontology causal activity model

Annotated activities:
- YPT32 has GTPase activity [PMID 11210571]
- YPT32 acts in early endosome to Golgi transport [PMID 15537705]
- YPT32 acts in vesicle-mediated transport [PMID 9151665]
- YPT32 acts in exocytosis [PMID 9151665]
Other statements:
- YPT32 (located in Golgi apparatus) [PMID 15537705]
- YPT32 (located in cellular bud neck) [PMID 26928762]
- YPT32 (located in endosome) [PMID 15537705]
- YPT32 (located in mitochondrial outer membrane) [PMID 16407407]